A compound

Properties:
Formula: C12H21NO17S2
Exact mass: 515.0251
Mol weight: 515.43

Reactions:
this compound + H2O <=> N,6-O-Disulfo-D-glucosamine + D-Glucuronate (R04512, EC 3.2.1.56)

This compound is 3-D-Glucuronosyl-N2,6-disulfo-beta-D-glucosamine.
KEGG compound C04674

Comment:
Same as: G10530

Cross-references:
PubChem: 7255
ChEBI: 17446
NIKKAJI: J2.752.857K
